Pathway figure: Normothermic Ex-vivo Kidney Perfusion in a Porcine Auto-Transplantation Model Preserves the Expression of Key Mitochondrial Proteins: An Unbiased Proteomics Analysis
Paper: Normothermic Ex-vivo Kidney Perfusion in a Porcine Auto-Transplantation Model Preserves the Expression of Key Mitochondrial Proteins: An Unbiased Proteomics Analysis. Caitriona M. McEvoy, et al. Mol Cell Proteomics. 2021;20:100101. PMC8253910, F5
Possible Homo sapiens genes, matched automatically to the figure's text: PIP4K2C, MPC2, CYP4F8, HOGA1, ABHD10, ETFB, PPARD, ACO2, CYP1A1, GBA2, ASRGL1, MGST3, DECR1, HGD, PPARA, NDUFAF7, CPT2, CHCHD4, DDAH1, AMN, ROGDI, RMDN2, RXRB, RXRA, G6PD, PABPC4, RPL21, SRSF7, SRP14, RUVBL1, SLC22A10, BOD1L1, HSPA12A, SLC3A1, LACTB2, PSMA1, PPARG, HABP2, CTTN, EPS15, PLXDC2, FN3K, UFD1, RXRG, XRCC6, RPS3A, LIPA, HPCAL1, WASHC1, USP10, USP40, CDHR2, MME, ATP6V1B1, MISP3, TRAPPC13, PPARGC1A, EPB41L3

Caption: Regulatory interactions of PPAR family members and their coactivator (PPARGC1A) and signaling partners (RXR-family members) with our DE proteins. The regulatory interactions (gray lines) of PPAR family transcription factors, PPARGC1A (coactivator) and RXRs with the DE proteins in our dataset were explored using an integrated transcription factor database, CATRIN. The network image was created using the NAVIGATOR software. The size of each transcription factor node corresponds to the number of our DE proteins regulated. Among the 70 DE proteins: red and blue outer circles denote increased and decreased expression in NEVKP at 30 min post-reperfusion respectively; gray arrowheads reflect increased or decreased expression in NEVKP at the POD3 time point respectively. Nodes are then colored to indicate relevant pathway enrichments associated with the respective proteins. Finally, cyan labeling indicates those proteins that were validated in independent datasets. DE, differentially expressed; NEVKP, normothermic ex vivo kidney perfusion.
